Reaction catalysed:
- 2 6,7-dimethyl-8-(1-D-ribityl)lumazine + H(+) = 5-amino-6-(D-ribitylamino)uracil + riboflavin
Rhea reactions: 2 6,7-dimethyl-8-(1-D-ribityl)lumazine + H(+) = 5-amino-6-(D-ribitylamino)uracil + riboflavin (RHEA:20772)
Cofactors recorded on its proteins: Mg(2+) (2)
Pathways recorded on its proteins:
- Cofactor biosynthesis; riboflavin biosynthesis; riboflavin from 2-hydroxy-3-oxobutyl phosphate and 5-amino-6-(D-ribitylamino)uracil (27)

Swiss-Prot proteins (27 in 27 organisms):
- Actinobacillus pleuropneumoniae (Haemophilus pleuropneumoniae): ribE (P50854)
- Aeropyrum pernix (strain ATCC 700893 / DSM 11879 / JCM 9820 / NBRC 100138 / K1): ribC (Q9YDC5)
- Aquifex aeolicus (strain VF5): ribE (O67604)
- Archaeoglobus fulgidus (strain ATCC 49558 / DSM 4304 / JCM 9628 / NBRC 100126 / VC-16): ribC (O28856)
- Bacillus amyloliquefaciens (Bacillus velezensis): ribE (Q44680)
- Bacillus subtilis (strain 168): ribE (P16440)
- Brucella abortus (strain 2308): ribE (Q2YN92)
- Buchnera aphidicola subsp. Acyrthosiphon pisum (strain APS) (Acyrthosiphon pisum symbiotic bacterium): ribE (P57212)
- Buchnera aphidicola subsp. Baizongia pistaciae (strain Bp): ribE (Q89AX1)
- Buchnera aphidicola subsp. Schizaphis graminum (strain Sg): ribE (Q8KA22)
- Chlamydia muridarum (strain MoPn / Nigg): ribE (Q9PJZ1)
- Chlamydia pneumoniae (Chlamydophila pneumoniae): ribE (Q9Z820)
- Chlamydia trachomatis serovar D (strain ATCC VR-885 / DSM 19411 / UW-3/Cx): ribE (O84410)
- Escherichia coli (strain K12): ribC (P0AFU8)
- Haemophilus influenzae (strain ATCC 51907 / DSM 11121 / KW20 / Rd): ribE (P45273)
- Methanocaldococcus jannaschii (strain ATCC 43067 / DSM 2661 / JAL-1 / JCM 10045 / NBRC 100440) (Methanococcus jannaschii): ribC (Q58584)
- Methanothermobacter marburgensis (strain ATCC BAA-927 / DSM 2133 / JCM 14651 / NBRC 100331 / OCM 82 / Marburg) (Methanobacterium thermoautotrophicum): ribC (Q59587)
- Methanothermobacter thermautotrophicus (strain ATCC 29096 / DSM 1053 / JCM 10044 / NBRC 100330 / Delta H) (Methanobacterium thermoautotrophicum): ribC (O26237)
- Meyerozyma guilliermondii (strain ATCC 6260 / CBS 566 / DSM 6381 / JCM 1539 / NBRC 10279 / NRRL Y-324) (Yeast) (Candida guilliermondii): RIB5 (A5DB51)
- Mycobacterium bovis (strain ATCC BAA-935 / AF2122/97): ribE (P65328)
- Mycobacterium tuberculosis (strain ATCC 25618 / H37Rv): ribE (P9WK35)
- Mycobacterium tuberculosis (strain CDC 1551 / Oshkosh): ribE (P9WK34)
- Photobacterium leiognathi: ribE (Q01993)
- Photobacterium phosphoreum: ribE (P51961)
- Saccharomyces cerevisiae (strain ATCC 204508 / S288c) (Baker's yeast): RIB5 (P38145)
- Schizosaccharomyces pombe (strain 972 / ATCC 24843) (Fission yeast): rib5 (Q9Y7P0)
- Shigella flexneri: ribE (P0AFU9)

This is EC 2.5.1.9, riboflavin synthase.
Class: Transferases (EC 2.-.-.-) > Transferring alkyl or aryl groups, other than methyl groups (EC 2.5.-.-) > Transferring alkyl or aryl groups, other than methyl groups (EC 2.5.1.-)
